MNXR187103: reaction in the MetaNetX namespace

Reaction: CPD-18195 + 6 CO2 + 7 CoA = acetyl-CoA + 6 malonyl-CoA + ACP
Not balanced or not checked.

The same reaction in each source database:
- ModelSEED rxn46838: Acetyl-CoA + 6 H+ + 6 Malonyl-CoA + ACP = 7 CoA + 6 CO2 + CPD-18195
